Left side:
- 11-dehydrocorticosterone: CHEBI:78600; formula C21H28O4, charge 0; SMILES C[C@]12CC(=O)[C@H]3[C@@H](CCC4=CC(=O)CC[C@@]43C)[C@@H]1CC[C@@H]2C(=O)CO
- NAD(+) [NAD(1−)]: CHEBI:57540; formula C21H26N7O14P2, charge -1; SMILES NC(=O)c1ccc[n+]([C@@H]2O[C@H](COP(=O)([O-])OP(=O)([O-])OC[C@H]3O[C@@H](n4cnc5c(N)ncnc54)[C@H](O)[C@@H]3O)[C@@H](O)[C@H]2O)c1
Right side:
- pregn-4-ene-3,11,20,21-tetraone [11,21-dioxoprogesterone]: CHEBI:78601; formula C21H26O4, charge 0; SMILES C[C@]12CC(=O)[C@H]3[C@@H](CCC4=CC(=O)CC[C@@]43C)[C@@H]1CC[C@@H]2C(=O)C=O
- NADH [NADH(2−)]: CHEBI:57945; formula C21H27N7O14P2, charge -2; SMILES NC(=O)C1=CN([C@@H]2O[C@H](COP(=O)([O-])OP(=O)([O-])OC[C@H]3O[C@@H](n4cnc5c(N)ncnc54)[C@H](O)[C@@H]3O)[C@@H](O)[C@H]2O)C=CC1
- H(+) [hydron]: CHEBI:15378; formula H, charge 1; SMILES [H+]
Reaction SMILES (left to right): [H][C@@]12CC[C@]([H])(C(=O)CO)[C@@]1(C)CC(=O)[C@@]1([H])[C@@]2([H])CCC2=CC(=O)CC[C@@]21C.NC(=O)C1=CC=C[N+]([C@@H]2O[C@H](COP(=O)([O-])OP(=O)([O-])OC[C@H]3O[C@@H](N4C=NC5=C4N=CN=C5N)[C@H](O)[C@@H]3O)[C@@H](O)[C@H]2O)=C1>>[H][C@@]12CC[C@]([H])(C(=O)C=O)[C@@]1(C)CC(=O)[C@@]1([H])[C@@]2([H])CCC2=CC(=O)CC[C@@]21C.NC(=O)C1=CN([C@@H]2O[C@H](COP(=O)([O-])OP(=O)([O-])OC[C@H]3O[C@@H](N4C=NC5=C4N=CN=C5N)[C@H](O)[C@@H]3O)[C@@H](O)[C@H]2O)C=CC1.[H+]
Status: approved, chemically balanced.

Enzymes curated in Swiss-Prot (5 proteins, 5 organisms):
- Drosophila melanogaster (Fruit fly): scu, 3-hydroxyacyl-CoA dehydrogenase type-2 (O18404; physiological direction left-to-right; experimental; PMID:12917011)
- Homo sapiens (Human): HSD17B10, 3-hydroxyacyl-CoA dehydrogenase type-2 (Q99714; physiological direction left-to-right; experimental; PMID:12917011)
- Bos taurus (Bovine): HSD17B10, 3-hydroxyacyl-CoA dehydrogenase type-2 (O02691; physiological direction left-to-right; by similarity)
- Mus musculus (Mouse): Hsd17b10, 3-hydroxyacyl-CoA dehydrogenase type-2 (O08756; physiological direction left-to-right; by similarity)
- Rattus norvegicus (Rat): Hsd17b10, 3-hydroxyacyl-CoA dehydrogenase type-2 (O70351; physiological direction left-to-right; by similarity)

Literature: PMID:12917011

These participants make up RHEA:42020: 11-dehydrocorticosterone + NAD(+) = pregn-4-ene-3,11,20,21-tetraone + NADH + H(+)
Gene Ontology function: GO:0004022 alcohol dehydrogenase (NAD+) activity
Specific form of: a primary alcohol + NAD(+) = an aldehyde + NADH + H(+) (RHEA:10736)
